Organism: Pseudomonas aeruginosa (strain LESB58)

Sub-pathway: L-valine from pyruvate
Step 2 of 4: Ketol-acid reductoisomerase (NADP(+)), gene ilvC (PLES_50791), UniProt B7V1A6, EC 1.1.1.86
  (2R)-2,3-dihydroxy-3-methylbutanoate + NADP(+) = (2S)-2-acetolactate + NADPH + H(+) [RHEA:22068]
  (2R,3R)-2,3-dihydroxy-3-methylpentanoate + NADP(+) = (S)-2-ethyl-2-hydroxy-3-oxobutanoate + NADPH + H(+) [RHEA:13493]
  Cofactors: Mg(2+)
  Function: Involved in the biosynthesis of branched-chain amino acids (BCAA). Catalyzes an alkyl-migration followed by a ketol-acid reduction of (S)-2-acetolactate (S2AL) to yield (R)-2,3-dihydroxy-isovalerate. In the isomerase reaction, S2AL is rearranged via a Mg-dependent methyl migration to produce 3-hydroxy-3-methyl-2-ketobutyrate (HMKB). In the reductase reaction, this 2-ketoacid undergoes a metal-dependent reduction by NADPH to yield (R)-2,3-dihydroxy-isovalerate.
  Evidence for the pathway: by sequence model
Step 3 of 4: Dihydroxy-acid dehydratase, gene ilvD (PLES_03501), UniProt B7V2R6, EC 4.2.1.9
  (2R)-2,3-dihydroxy-3-methylbutanoate => 3-methyl-2-oxobutanoate + H2O [RHEA:24809]
  (2R,3R)-2,3-dihydroxy-3-methylpentanoate => (S)-3-methyl-2-oxopentanoate + H2O [RHEA:27694]
  Cofactors: [2Fe-2S] cluster, Mg(2+)
  Function: Functions in the biosynthesis of branched-chain amino acids. Catalyzes the dehydration of (2R,3R)-2,3-dihydroxy-3-methylpentanoate (2,3-dihydroxy-3-methylvalerate) into 2-oxo-3-methylpentanoate (2-oxo-3-methylvalerate) and of (2R)-2,3-dihydroxy-3-methylbutanoate (2,3-dihydroxyisovalerate) into 2-oxo-3-methylbutanoate (2-oxoisovalerate), the penultimate precursor to L-isoleucine and L-valine, respectively.
  Evidence for the pathway: by sequence model

Pathway: L-valine biosynthesis (amino-acid biosynthesis) in Pseudomonas aeruginosa (strain LESB58).
